Organism: Mus musculus
Source: TRRUST v2
Content: regulatory links found by sentence-based text mining and checked by hand

Activated targets (3):
- Ctnnb1 (catenin beta 1): PMID 22231735
- Mecom (MDS1 and EVI1 complex locus): PMID 16204320
- Tcf4 (transcription factor 4): PMID 22231735

Repressed targets (2):
- Ezh2 (enhancer of zeste 2 polycomb repressive complex 2 subunit): PMID 23764001
- Spi1 (Spi-1 proto-oncogene): PMID 21878674

Targets, direction not stated (1):
- Cald1 (caldesmon 1): PMID 24046453

Transcription factor: Sox4 (SRY (sex determining region Y)-box 4)
